alkenyl-glucosinolate (cpd36078) in ModelSEED biochemistry

formula C9H14NO9RS2, charge -1; SMILES C=C*/C(=N/OS(=O)(=O)[O-])S[C@@H]1O[C@H](CO)[C@@H](O)[C@H](O)[C@H]1O

Synonyms: a (Z)-alkenyl glucosinolate; an alkenyl-glucosinolate

MetaCyc alkenyl-glucosinolate; ChEBI 183099

Formed in:
- O2 + omega-methylsulfinylalkylglucosinolate <=> H+ + methanesulfonate + alkenyl-glucosinolate (rxn43585)
Consumed in:
- H2O + alkenyl-glucosinolate <=> D-Glucose + H+ + Alkenyl-Thiohydroximate-O-Sulfates (rxn42550)